ERK subfamily
Organism: Homo sapiens
Source: scConnect, family

Members (5):
MAPK1, MAPK3, MAPK4, MAPK6, MAPK7